Decreased Pattern Recognition Receptor Signaling, Interferon-Signature, and Bactericidal/Permeability-Increasing Protein Gene Expression in Cord Blood of Term Low Birth Weight Human Newborns
Decreased Pattern Recognition Receptor Signaling, Interferon-Signature, and Bactericidal/Permeability-Increasing Protein Gene Expression in Cord Blood of Term Low Birth Weight Human Newborns. Vikas Vikram Singh, et al. PLoS One. 2013;8(4):e62845. PMC3633842, F6

The down-regulated genes in LBW newborns are represented in green color. The intensity of node colour indicates the degree of down-regulation. The uncolored nodes are the genes inferred by IPA from its knowledge base.

Automatic matches of the figure's words to Homo sapiens gene names (unchecked): INSR, GRB2, CRAT, EIF2A, ELF2, ELF3
